Organism: Homo sapiens

Steps, following the curated links (steps without a link are placed after those that make their inputs):

Reaction 1: PPARGC1A gene produces PPARGC1A
The PPARGC1A gene is transcribed to yield mRNA and the mRNA is translated to yield PPARGC1A protein (Larrouy et al. 1999, Knutti et al. 2000, Pilegaard et al. 2003). PPARGC1A protein functions as a coactivator of transcription factors and is located in the nucleus.
PGC-1alpha (PPARGC1A) enhances expression of its own gene in mouse (Jager et al.2007) and in rat hepatocytes (Lin et al. 2003)
As inferred from mouse homologs in liver (Herzig et al. 2001) and brown adipose tissue (Cao et al. 2004), phosphorylated CREB enhances expression of PPARGC1A (PGC-1alpha) (Handschin et al. 2003, Yoshioka et al. 2009). CRTC proteins (TORC proteins) coactivate the activation by CREB (Wu et al. 2006). CREB is phosphorylated in response to cAMP
As inferred from mouse, MEF2C or MEF2D with PGC-1alpha activate expression of PGC-1alpha (Handschin et al. 2003).
NR1D1 (REV-ERBA) binds heme and the promoter of the PGC-1alpha (PPARGC1A) gene (Wu et al. 2009). The REV-ERBA:heme complex recruits the corepressors NCoR and HDAC3 and represses transcription (Wu et al. 2009). PPARGC1A coactivates transcription by transcription factors to regulate genes such as PPARA, which is involved in mitochondrial biogenesis and energy metabolism (reviewed in .Desvergne and Wahli 1999, Sun et al. 2025).
As inferred from mouse, phosphorylated ATF2 binds the PGC-1alpha promoter and enhances expression (Cao et al. 2004, Akimoto et al. 2005, Wright et al. 2007, Akimoto et al. 2008). Intracellular calcium acting via p38 MAPK is believed to activate (phosphorylate) ATF2.
PPARGC1A gene → PPARGC1A
Location: nucleoplasm
Activators (+): MEF2C,D:PPARGC1A | p-PPARGC1A | p-S133-CREB1:CRTC1,2,3:PPARGC1A gene | p-T69,T71-ATF2
Negative regulators: NR1D1:heme:Corepressors:PPARGC1A gene
Where:
  NR1D1:heme:Corepressors:PPARGC1A gene = complex of PPARGC1A gene, NR1D1 (REV-ERBA):heme:Corepressor
  NR1D1 (REV-ERBA):heme:Corepressor = complex of NCOR1, NR1D1 (REV-ERBA):heme, HDAC3
  NR1D1 (REV-ERBA):heme = complex of NR1D1, ferriheme b
  MEF2C,D:PPARGC1A = complex of MEF2C,D, PPARGC1A
  MEF2C,D = any of MEF2C, MEF2D
  p-PPARGC1A = any of p-T178,S539-PPARGC1A, p-T263,S266,T299-PPARGC1A
  p-T178,S539-PPARGC1A: with O-phospho-L-threonine at 178, O-phospho-L-serine at 539
  p-T263,S266,T299-PPARGC1A: with O-phospho-L-threonine at 263, O-phospho-L-serine at 266, O-phospho-L-threonine at 299
  p-S133-CREB1:CRTC1,2,3:PPARGC1A gene = complex of PPARGC1A gene, p-S133-CREB1, CRTC1,2,3
  p-S133-CREB1: with O-phospho-L-serine at 133
  CRTC1,2,3 = any of CRTC1, CRTC2, CRTC3
  p-T69,T71-ATF2: with O-phospho-L-threonine at 71, O-phospho-L-threonine at 69
PMID: 10713165, 10529898, 12563009, 10643692, 39513608
Follows, from another pathway: CaMK4 phosphorylates CREB1
Followed by: step 2, step 4
Leads on, in another pathway, to: Expression of ESRRA (ERR1, ERRalpha); Expression of PERM1; RORA,C and coactivators bind the NR1D1 (REV-ERBA) gene; Expression of SIRT3

Reaction 2: RORA,B,C, EP300, PPARGC1A, NRIP1 bind BMAL1 (ARNTL) gene
RORA, RORB, or RORC binds ROR responsive elements (RRE, RORE) in the BMAL1 (ARNTL) promoter (inferred from mouse homologs) and recruits the coactivators PGC-1alpha (PPARGC1A) and p300 (EP300, a histone acetyltransferase) and NRIP1 (Poliandri et al. 2011) to enhance transcription (Poliandri et al. 2011, and inferred from mouse homologs).
RORA,B,C + NRIP1 + ARNTL gene (BMAL1) + PPARGC1A + EP300 → RORA,B,C:Coactivator:BMAL1 gene
Location: nucleoplasm
Where:
  RORA,B,C = any of RORA, RORB, RORC
  RORA,B,C:Coactivator:BMAL1 gene = complex of RORA,B,C, NRIP1, ARNTL gene (BMAL1), PPARGC1A, EP300
PMID: 21628546
Follows, from another pathway: Phosphorylated BMAL1:CLOCK positively regulates expression of RORA
Followed by: step 3
Leads on, in another pathway, to: ARNTL gene produces ARNTL

Reaction 3: ARNTL gene produces ARNTL
RORA, RORB, or RORC bind ROR responsive elements (RREs, ROREs) in the BMAL1 promoter and activate transcription of BMAL1 (inferred from mouse homologs). RORA and presumably RORB and RORC recruit coactivators p300 (EP300), PGC-1alpha (PPARGC1A), and NRIP1 to positively regulate transcription (Poliandri et al. 2011, and inferred from mouse homologs).
The heme receptor NR1D1 (REV-ERBA) competes with the ROR proteins for binding to the same RREs (inferred from mouse homologs). NR1D1 recruits the corepressors NCoR and HDAC3 to repress transcription of BMAL1 (inferred from mouse homologs).
ARNTL gene (BMAL1) [nucleoplasm] → BMAL1 [cytosol]
Activators (+): SIRT1 [nucleoplasm] | RORA,B,C:Coactivator:BMAL1 gene [nucleoplasm] (active unit: RORA,B,C)
Negative regulators: NR1D1:heme:Corepressors:ARNTL gene [nucleoplasm]
Where:
  NR1D1:heme:Corepressors:ARNTL gene = complex of NR1D1 (REV-ERBA):heme:Corepressor, ARNTL gene (BMAL1)
PMID: 21628546
Leads on, in another pathway, to: CK2alpha phosphorylates BMAL1 (ARNTL) on serine-90

Reaction 4: RORA,C and coactivators bind the CLOCK gene
Either RORA or RORC bind a single ROR response element (RRE. RORE) in the promoter of the CLOCK gene (inferred from mouse homologs). Upon binding RREs, RORA is coactivated by EP300 and PPARGC1A (PGC-1alpha) to enhance transcription (inferred from mouse homologs). The BMAL1:CLOCK heterodimer directly activates transcription of RORA and RORC, resulting in a circadian loop of expression.
CLOCK gene + RORA,RORC + NRIP1 + PPARGC1A + EP300 → RORA,C:Coactivators:CLOCK gene
Location: nucleoplasm
Where:
  RORA,RORC = any of RORA, RORC
  RORA,C:Coactivators:CLOCK gene = complex of CLOCK gene, RORA,RORC, NRIP1, PPARGC1A, EP300
PMID: 12377782
Follows, from another pathway: Phosphorylated BMAL1:CLOCK positively regulates expression of RORA; Phosphorylated BMAL1:CLOCK and coactivators positively regulate expression of RORC
Followed by: step 5

Reaction 5: RORA,C and coactivators positively regulate and NR1D1 (REV-ERBA) negatively regulates expression of CLOCK
The CLOCK gene is transcribed (Steeves et al. 1999) in a circadian pattern to yield mRNA and the mRNA is translated to yield CLOCK protein (inferred from mouse homologs). The promoter of the CLOCK gene contains a ROR response element (RRE, RORE) that can bind either RORA or RORC, both of which enhance transcription of CLOCK (inferred from mouse homologs). Transcription of CLOCK is repressed by REV-ERBA (inferred from mouse homologs).
Inferred from mouse homologs, RAI1 increases transcription of the CLOCK gene (Williams et al. 2012).
CLOCK gene [nucleoplasm] → CLOCK [cytosol]
Activators (+): SIRT1 [nucleoplasm] | RAI1 [nucleoplasm] | RORA,C:Coactivators:CLOCK gene [nucleoplasm] (active unit: RORA,RORC)
Negative regulators: NR1D1:heme:Corepressors:CLOCK gene [nucleoplasm]
Where:
  NR1D1:heme:Corepressors:CLOCK gene = complex of CLOCK gene, NR1D1 (REV-ERBA):heme:Corepressor
PMID: 10198158
Leads on, in another pathway, to: CDK5 phosphorylates CLOCK on serine-451 and serine-461

Reaction 6: RORA and EP300 bind NPAS2 gene
ROR-alpha (RORA) binds the promoter of the NPAS2 gene and enhances transcription (Matsumura et al. 2013, and inferred from mouse homologs). RORA binds ROR response elements (RRE, RORE) and recruits the coactivators PGC-1alpha (PPARGC1A) and p300 (EP300, a histone acetylase) (inferred from mouse homologs).
RORA + NPAS2 gene + EP300 → RORA:EP300:NPAS2 gene
Location: nucleoplasm
Where:
  RORA:EP300:NPAS2 gene = complex of NPAS2 gene, RORA, EP300
PMID: 24196956
Followed by: step 7

Reaction 7: NPAS2 gene produces NPAS2
The NPAS2 gene is transcribed to yield mRNA and the mRNA is transcribed to yield NPAS2 protein (Zhou et al. 1997, Matsumura et al. 2013, also inferred from mouse homologs). Transcription of NPAS2 is enhanced by the RORA:coactivator complex and repressed by the NR1D1:corepressor complex (REV-ERBA:corepressor complex).
ROR-alpha (RORA) binds the promoter of the NPAS2 gene and enhances transcription (Matsumura et al. 2013, and inferred from mouse homologs). RORA binds ROR response elements (RRE, RORE) and recruits the coactivators PGC-1alpha (PPARGC1A) and p300 (EP300, a histone acetylase) (inferred from mouse homologs).
NPAS2 gene [nucleoplasm] → NPAS2 [cytosol]
Activators (+): RORA:EP300:NPAS2 gene [nucleoplasm] | PPARA:RXRA Coactivator complex [nucleoplasm]
Negative regulators: NR1D1:heme:Corepressors:NPAS2 gene [nucleoplasm]
Where:
  PPARA:RXRA Coactivator complex = complex of Activated PPARA:RXRA, TBL1X, TBL1XR1, Coactivators of PPARalpha
  Activated PPARA:RXRA = complex of PPARA:fatty acid (Activated PPARA), RXRA, Peroxisome Proliferator Receptor Element (PPRE)
  PPARA:fatty acid (Activated PPARA) = complex of Ligands of PPARA, PPARA
  Ligands of PPARA = any of ALA, AA, EPA, LINA, Palm
  ALA = alpha-linolenic acid
  AA = arachidonate
  EPA = all-cis-5,8,11,14,17-icosapentaenoate
  LINA = linoleic acid
  Palm = hexadecanoate
  Coactivators of PPARalpha = any of CREBBP, CARM1, MED1, NCOA1, NCOA2, NCOA6, HELZ2, SMARCD3, TGS1, CHD9, BIL
  BIL = bilirubin(2-)
  NR1D1:heme:Corepressors:NPAS2 gene = complex of NPAS2 gene, NR1D1 (REV-ERBA):heme:Corepressor
PMID: 24196956, 9012850
Follows, from another pathway: Fatty acid ligands activate PPARA

Reaction 8: NR1D1 (REV-ERBA) binds heme, the NPAS2 gene, and recruits corepressors
NR1D1 (REV-ERBA) binds the promoter of the NPAS2 gene and recruits corepressors to repress transcription (Crumbley et al. 2010). Recruitment of repressors appears to depend on the binding of heme by NR1D1.
NCOR1 + NPAS2 gene + NR1D1 + HDAC3 + ferriheme b → NR1D1:heme:Corepressors:NPAS2 gene
Location: nucleoplasm
PMID: 20817722
Follows, from another pathway: NRID1 gene produces NRID1

Reaction 9: NR1D1 (REV-ERBA) binds heme, the CLOCK gene, and recruits corepressors
NR1D1 (REV-ERBA) binds the promoter of the CLOCK gene and recruits corepressors to repress transcription (Crumbley and Burris 2011). Recruitment of repressors appears to depend on the binding of heme by NR1D1.
NCOR1 + CLOCK gene + NR1D1 + HDAC3 + ferriheme b → NR1D1:heme:Corepressors:CLOCK gene
Location: nucleoplasm
PMID: 21479263
Follows, from another pathway: NRID1 gene produces NRID1

Reaction 10: NR1D1 (REV-ERBA) binds heme, the BMAL1 (ARNTL) gene, and recruits corepressors
NR1D1 (REV-ERBA) binds heme (Raghuram et al. 2007). The NR1D1:heme complex is then able to recruit the corepressors NCoR and HDAC3 (Phelan et al 2010). Corepressors do not bind NR1D1 in the absence of heme (Yin et al. 2007). NR1D1:heme binds a RRE element in the promoter of the ARNTL (BMAL1) gene, recruits corepressors, and represses transcription (Yin and Lazar 2007).
NCOR1 + HDAC3 + NR1D1 + ARNTL gene (BMAL1) + ferriheme b → NR1D1:heme:Corepressors:ARNTL gene
Location: nucleoplasm
PMID: 18006707, 15761026, 20581824, 18037887
Follows, from another pathway: NRID1 gene produces NRID1

Members (35): ATF2, BMAL1, CARM1, CHD9, CLOCK, CREB1, CREBBP, CRTC1, CRTC2, CRTC3, EP300, HDAC3, HELZ2, MED1, MEF2C, MEF2D, NCOA1, NCOA2, NCOA6, NCOR1, NPAS2, NR1D1, NRIP1, PPARA, PPARGC1A, RAI1, RORA, RORB, RORC, RXRA, SIRT1, SMARCD3, TBL1X, TBL1XR1, TGS1

These steps make up the pathway: Expression of BMAL (ARNTL), CLOCK, and NPAS2
Reactome R-HSA-9931509

Part of: Circadian clock

BMAL1 (ARNTL), CLOCK, and NPAS2, which acts redundantly with CLOCK, are key activators of diurnal circadian gene expression (reviewed in Cox and Takahashi 2019). Their expression is positively regulated by the Retinoid-related orphan receptors RORA, RORB, and RORC and negatively regulated by the nuclear receptor NR1D1 (REV-ERBA), all of which complete for the same ROR responsive elements (RRE, RORE) (inferred from mouse homologs in Ueda et al. 2002, Guilaumond et al. 2005) in the BMAL1 promoter (inferred from the mouse homolog in Sato et al. 2004, Akashi and Takumi 2005, Guillaumond et al. 2005, Takeda et al. 2012) and CLOCK promoter (inferred from mouse homologs in Lau et al. 2004, Takeda et al. 2012). ROR nuclear receptors bind oxysterols (Wang et al. 2010) while NR1D1 binds heme (Yin et al. 2007, Raghuram et al. 2007), thus providing potential links with metabolism.
ROR nuclear receptors recruit coactivators of transcription such as EP300 (p300), PPARGC1A (PGC1A) (inferred from mouse homologs in Lau et al. 2004), and NRIP1 (Poliandri et al. 2011) to activate transcription by RNA polymerase II. In contrast, heme-bound NR1D1 recruits the corepressor NCOR1, and the histone deacetylase HDAC3 to repress transcription (Wu et al. 2009).
The genes encoding RORA, RORC, and NR1D1 regulate BMAL1 and CLOCK and are regulated by BMAL1 and CLOCK, thereby constituting a secondary loop in the mammalian circadian clock.
PMID: 31557726, 21628546, 18006707, 22753030, 19965867, 12152080, 15821743, 15312651, 15199055, 19710360, 18037887, 16267379